Malonyl CoA:acyl carrier protein malonyltransferase (fabD, UniProt P72391)

Organism: not recorded

Reactions catalysed
Malonamoyl-[acyl-carrier protein]  + 8 Malonyl-CoA <=> 18-Carbamoyl-3,5,7,9,11,13,15,17-octaoxooctadecanoyl-[acp] + 8 Carbon dioxide + 8 Coenzyme A